Lamioside
KEGG compound C11645

## Properties
Formula: C18H28O11
Exact mass: 420.1632
Mol weight: 420.4083

## Classification
Lipids > PR  Prenol lipids > PR01 Isoprenoids > PR0102 C10 isoprenoids (monoterpenes) > PR010207 Iridoid, 10-alkyliridoid and secoiridoid monoterpenoids
Phytochemical compounds > Terpenoids > Monoterpenoids (C10) > Iridoids
Glycosides > O-glycosides > Iridoid glycosides

## Cross-references
PubChem: 13810
ChEBI: 6365
LIPIDMAPS: LMPR0102070018
3DMET: B04284
NIKKAJI: J15.898D
